Pathway figure: EZH2 overexpression in prostate cancer
Paper: Decoding the heterogeneous landscape in the development prostate cancer. Yenifer Yamile Segura-Moreno, et al. Oncol Lett. 2021 May;21(5):376. PMC7988715, F2
Candidate Homo sapiens genes, from OCR of the figure and alias matching: AR, ERG, TMPRSS2, EZH2, MYC, MIR26B

Caption: EZH2 overexpression in prostate cancer. The following steps are involved: 1. ERG-dependent mechanisms. Upregulation of the PI3K/Akt signaling pathway by PTEN mutations increases AR signaling and contributes to ERG overexpression in ETS(+) tumors. TMPRSS2-ERG fusion leads to overexpression of ERG, leading to overexpression of the EZH2 protein. 2. MYC oncogene binds to the E-box of the EZH2 promoter and induces its expression. 3. Post-transcriptional regulation of EZH2 by miRNAs. miR101, miR26a and miR26b reduces the translation of EZH2. Genomic loss of miR-101 and overexpression of MYC, which represses the transcription of miR-26a and miR-26b, increases EZH2 translation. 4. EZH2 is involved in gene silencing of TSG, NKX3-1. miR, microRNA; TSG, tumor suppressor gene; EZH2, enhancer of zeste 2 polycomb repressive complex 2 subunit; ERG, ETS transcription factor ERG; AR, androgen receptor; TMPRSS2, transmembrane serine protease 2; EBS, ETS binding site; NKX3-1, NK3 homeobox 1; ARE, androgen response elements.
